Cdk8 (cyclin dependent kinase 8)
Mus musculus, PhosphoSitePlus regulatory sites

Protein type: Cell cycle regulation; EC 2.7.11.22; EC 2.7.11.23; KINASE; Kinase, protein; Protein kinase, CMGC; Protein kinase, Ser/Thr (non-receptor)
UniProt: Q8R3L8

Modified sites with a known effect (1):
- S62 phosphorylation: EGTGISMsACREIAL | domain Pkinase | function: phosphorylation | process: cell growth, inhibited; transcription, induced | PMID 35394840
